PTGER3 (Homo sapiens): relations recorded in Comparative Toxicogenomics Database
Pathway Commons computed the links between genes from records about chemicals. Many just mean that two genes share a chemical or a treatment in the cited papers.

PTGER3 controls expression of CCL2 [PMID 16784723]; CCL27 [PMID 16784723]; CCL5 [PMID 16784723].
PTGER3 has its expression controlled by ESR2 [PMID 19059307, 20404318]; NOG [PMID 27188386].
PTGER3 has its state changed by ACE [PMID 14738173, 17242161, 30102254]; ADRB2 [PMID 17242161, 17369603, 30102254]; ANXA1 [PMID 17242161, 21777521, 30102254]; CAT [PMID 10899936, 17242161, 30102254]; CXCL8 [PMID 25435355, 28238931]; DUSP1 [PMID 17242161, 21911040, 30102254]; EGF [PMID 17242161, 17805209, 30102254]; FGF20 [PMID 12360478, 17242161, 30102254]; GSTM2 [PMID 10905636, 17242161, 30102254]; GSTM3 [PMID 10905636, 17242161, 30102254]; HIF1A [PMID 17242161, 20042640, 30102254]; HMOX1 [PMID 17242161, 19428335, 22155307, 30102254]; HPGD [PMID 17242161, 19584167, 30102254]; HSPA1A [PMID 25435355, 31730894]; IL10 [PMID 7582491, 12548226, 17242161, 30102254]; IL1A [PMID 8218930, 15167967, 17242161, 21513769, 30102254]; IL1B [PMID 1515551, 7582491, 9266823, 11229466, 11854442, 12512699 and 26 more]; NOS2 [PMID 17242161, 21147091, 30102254]; PDGFA [PMID 17242161, 19201774, 30102254]; PLD1 [PMID 17242161, 17640750, 30102254]; PLD2 [PMID 17242161, 17640750, 30102254]; PTGES [PMID 17242161, 17369862, 19428335, 20042640, 30102254]; PTGES2 [PMID 17242161, 30102254]; PTGS1 [PMID 10231640, 10718109, 14508638, 16894348, 17084486, 17242161 and 2 more]; PTGS2 [PMID 7575673, 8621535, 8662662, 9266823, 9705326, 10231640 and 55 more].
PTGER3 has its state changed by SIRT1 [PMID 17242161, 20844277, 23257246, 30102254]; SOD2 [PMID 14514642, 17242161, 30102254]; TNF [PMID 1515551, 1993070, 9576062, 12743569, 15489888, 16492401 and 10 more]; VEGFA [PMID 17242161, 21681689, 30102254].
PTGER3 is affected by 1-chloro-2,4-dinitrobenzene [PMID 17374397]; 17beta-estradiol [PMID 14699072, 16474171, 20404318]; 2,2',5,5'-tetrachlorobiphenyl [PMID 36804509]; 2,4-D [PMID 15878651]; 4,4'-sulfonyldiphenol [PMID 27685785, 30951980]; 4-(ethoxymethylene)-2-phenyloxazol-5-one [PMID 17374397]; Lactic Acid [PMID 30851411]; acrylamide; benzo[a]pyrene [PMID 25435355, 27901495]; benzo[e]pyrene [PMID 30157460]; bisphenol A [PMID 16474171, 27685785, 32156529]; cadmium atom [PMID 35301059]; ciglitazone [PMID 21681689]; cisplatin [PMID 21681689]; dexamethasone [PMID 25047013]; dorsomorphin [PMID 27188386]; doxorubicin [PMID 29803840]; endocannabinoid [PMID 30102254]; eugenol [PMID 17374397]; formaldehyde [PMID 27905399]; genistein [PMID 16474171]; ibuprofen [PMID 17070997]; methapyrilene [PMID 30157460]; nickel sulfate [PMID 16780908, 17374397]; polychlorobiphenyl [PMID 16474171].
PTGER3 is affected by prostaglandin E2; raloxifene hydrochloride [PMID 19059307]; rofecoxib [PMID 17070997]; sunitinib [PMID 31533062]; tamoxifen [PMID 19059307]; trichostatin A [PMID 24935251]; valproic acid [PMID 23179753, 24383497, 24935251, 26272509, 27188386, 28001369].